Pathway figure: Expression profiles of genes in starch and sucrose metabolism pathway
Paper: A global overview of transcriptome dynamics during the late stage of flower bud development in Camellia oleifera. Huiyun Song, et al. BMC Plant Biol. 2025;25(NA). PMC11849288, F4
Possible Homo sapiens genes, matched automatically to the figure's text: FOS, STS, FRK, GPI, MYB

Caption: The expression profiles of genes in starch and sucrose metabolism pathway. (A) A model based on the starch and sucrose metabolism pathway in plants [19, 20]. The green ellipse represents key enzymes in this metabolic pathway, while the blue ellipse represents transcription factors related to HXK. (B) Comparison of key gene expression patterns related to starch and sucrose metabolism pathway in petal of C.oleifera. Blue and red respectively indicate a relative increase and decrease in expression levels (Log2fold change). The ID and expression level for these genes are shown in Table S3. Enzyme and chemical names are abbreviated as follows; SE/CC, sieve element/companion cell; Suc: sucrose; Suc-6P: sucrose 6-phosphate; Fru: fructose; Fru-6P: fructose 6-phophate; Hex-P: hexose phosphates; Glu: glucose; Glu-1P: glucose 1-phosphate; UDP-G: UDP-glucose; ADP-G: adenosine diphosphate glucose; Tre-6P: trehalose 6-phophate; Tre: trehalose; AP2: APETALA2-type TF; bZIP: basic leucine zipper; EIN3: ethylene insensitive 3; B3: B3 domain protein; CCT: CCT domain protein; TPSe: trehalose-6-P synthase; TPP: trehalose-6-P phosphatase; snRK1: SNF1-related protein kinase; SuSy: sucrose synthase; SPS: sucrose phosphate synthase; SPP: sucrose phosphate phosphatase; UGP2: UDP-Glucose Pyrophosphorylase 2; AGPase: Glucose-1-phosphate adenylyltransferase large subunit; GBSS1: Granule-bound starch synthase; STS: starch synthase; GBE: 1,4-alpha-glucan-branching enzyme; BMY: Beta-amylase; FOS: acid beta-fructofuranosidase; HXK: hexokinase; FRK: fructokinase; GPI: glucose-6-phosphate isomerase; FT: fructosyltransferases
